# Naltrexone Metabolism (SMP0125328, PW126875)

Organism: Homo sapiens
Category: Metabolite Pathway / Metabolic

## Description
Naltrexone is a narcotic antagonist used in opioid overdose. It is injected intravenously or intramuscularly. It travels through the blood to the target cells in the naltrexone pathway and to the liver. It is transported into the liver by an organic cation transporter. In the liver naltrexone is metabolized into 6-beta-naltrexol. It was predicted by biotransformer that Cytochrome P450 2C9 metabolizes naltrexone into 6-beta-naltrexol. However, it has also been found that Naltrexone in certain doses inhibits cytochrome enzymes. Only 2% of naltrexone remains as the original naltrexone while the remainder is metabolized into 6-beta-naltrexol and other minor metabolites. Naltrexone and 6-beta-naltrexol are transported out of the liver by organic cation transporters into the blood. It is then transported to the kidney where it is excreted renally. 53% to 79% of the dose is excreted as metabolites. A minor amount goes through bile to be excreted through the feces.

## Proteins
Solute carrier family 22 member 1 (SLC22A1, O15245); Cytochrome P450 2C9 (CYP2C9, P11712)

## Compounds and other labels in the diagram
Liver; NADP; NADPH; Naltrexone

## References
PMID 34588931, PMID 30992306, PMID 29126136, PMID 11388889, PMID 14697261, PMID 15499200, PMID 2827463, PMID 3697070, PMID 14702039